SynGO synapse annotation of Syngr1
GO-CAM causal activity model. Organism: Rattus norvegicus.
Rationale: Synaptogyrin localizes to synaptic vesicles. Immunogold labelling (Fig. 3) using a specific (Fig. 1) polyclonal rabbit antibody as well as subcellular fractionation experiments (Fig. 4) indicate the presence of Synaptogyrin (P29) on synaptic vesicles.. Experimental description: Synaptic vesicles were prepared essentially as described earlier (Nagy et al., 1976; Huttnor et aL, 1983; Jahn et al., 1985). Briefly, cerebral cortices of 20 rats were homogenized
Gene products: Syngr1

Annotated activities:
1. activity of Syngr1 [cell fractionation, electron microscopy, immunodetection assay, qualitative western immunoblotting: PMID 2182650]
   occurs in: synaptic vesicle membrane [PMID 2182650]